Relations of Homo sapiens PCDHB5 in Comparative Toxicogenomics Database, through Pathway Commons
Gene-to-gene relations here were derived automatically, often by joining two papers through a shared chemical. They need not mean that one gene acts on the other.

PCDHB5 has its expression controlled by PPARA [PMID 19710929].
PCDHB5 is affected by 1-nitropyrene [PMID 19041380]; 17beta-estradiol [PMID 21185374]; 4,4'-sulfonyldiphenol [PMID 31601247]; CGP 52608 [PMID 28238834]; Didecyldimethylammonium [PMID 32763356]; N(alpha)-methyl-L-tryptophan [PMID 31054353]; aflatoxin B1 [PMID 27153756]; benzo[a]pyrene [PMID 27901495]; caffeine [PMID 35688186]; cisplatin [PMID 27392435]; cyclosporin A [PMID 20106945]; doxorubicin [PMID 29803840]; lead(0) [PMID 31636367]; methylmercury chloride [PMID 28001369]; pirinixic acid [PMID 19710929]; propanal [PMID 26079696]; sodium arsenite [PMID 22714537]; valproic acid [PMID 28001369].
PCDHB5 is in a complex with RORA.